MNXR134332: Medicarpin:NADP+ 2'-oxidoreductase

Reaction: H(+) + (3R)-vestitone + NADPH = NADP(+) + (+)-medicarpin + H2O
Mass and charge balanced.
EC numbers: 1.1.1.246 (Transferred entry: 1.1.1.348 and 4.2.1.139)

The same reaction in each source database:
- ModelSEED rxn02086 (Medicarpin:NADP+ 2'-oxidoreductase): H2O + NADP + (+)-Medicarpin = NADPH + H+ + Vestitone
